# S-methyl-5-thio-D-ribulose-1-phosphate hydro-lyase
KEGG reaction R07392

Equation
S-Methyl-5-thio-D-ribulose 1-phosphate <=> 2,3-Diketo-5-methylthiopentyl-1-phosphate + H2O

Compounds
  H2O (C00001, H2O)
  S-Methyl-5-thio-D-ribulose 1-phosphate (C04582, C6H13O7PS)
  2,3-Diketo-5-methylthiopentyl-1-phosphate (C15650, C6H11O6PS)

Substrate-product pairs
  S-Methyl-5-thio-D-ribulose 1-phosphate / 2,3-Diketo-5-methylthiopentyl-1-phosphate (RC01939)

Pathways
  Cysteine and methionine metabolism (map00270)
  Metabolic pathways (map01100)

Modules
  Methionine salvage pathway (M00034)

Enzymes
  methylthioribulose 1-phosphate dehydratase (EC 4.2.1.109)

Orthologs
  methylthioribulose-1-phosphate dehydratase (mtnB, K08964): human APIP; budding yeast MDE1
  methylthioribulose 1-phosphate dehydratase / enolase-phosphatase E1 (DEP1, K16054): Arabidopsis AT5G53850

Cross-references
  RHEA: 15552
